EC 1.14.11.45: L-isoleucine 4-hydroxylase (BRENDA)
Synonyms: IDO, isoleucine 4-hydroxylase, L-isoleucine dioxygenase

Protein in Bacillus thuringiensis: studied in [Hibi 2011, Kodera 2009, Hibi 2013, Shi 2015, Shi 2016]; ido (E2GIN1) [Smirnov 2012, BRENDA reference 764605]; S5SPJ1 [Zhang 2014, Zhang 2018]
Natural substrates and products in Bacillus thuringiensis: (2S,3R,4S)-4-hydroxy-L-isoleucine + 2-oxoglutarate + O2 -> (2S,3R)-2-amino-3-methyl-4-ketopentanoate + succinate + CO2 [Hibi 2011]; L-isoleucine + 2-oxoglutarate + O2 -> (2S,3R,4S)-4-hydroxy-L-isoleucine + succinate + CO2 (best substrate) [Hibi 2011]; L-isoleucine + 2-oxoglutarate + O2 -> (2S,3R,4S)-4-hydroxy-isoleucine + succinate + CO2 [Kodera 2009]; L-isoleucine + 2-oxoglutarate + O2 -> (4S)-4-hydroxy-L-isoleucine + succinate + CO2 [Smirnov 2012, Shi 2015, Shi 2016, Zhang 2014]; L-isoleucine + 2-oxoglutarate + O2 -> (2S,3R,4S)-4-hydroxy-L-isoleucine + succinate + CO2 [Hibi 2013]
Substrates and products in Bacillus thuringiensis: (S)-4-hydroxy-L-norvaline + 2-oxoglutarate + O2 -> ? [Hibi 2011]; 4-hydroxy-L-norleucine + 2-oxoglutarate + O2 -> ? [Hibi 2011]; DL-homocysteine + 2-oxoglutarate + O2 -> ? [Hibi 2011]; L-allo-isoleucine + 2-oxoglutarate + O2 -> (S)-3-hydroxy-L-allo-isoleucine + succinate + CO2 [Hibi 2011]; L-cysteine + 2-oxoglutarate + O2 -> ? [Hibi 2011]; L-ethionine + 2-oxoglutarate + O2 -> L-ethionine sulfoxide + succinate + CO2 [Hibi 2011]; L-leucine + 2-oxoglutarate + O2 -> 4-hydroxy-L-leucine + succinate + CO2 [Hibi 2011]; L-methionine + 2-oxoglutarate + O2 -> L-methionine sulfoxide + succinate + CO2 [Hibi 2011]; L-norleucine + 2-oxoglutarate + O2 -> 4-hydroxy-L-norleucine + succinate + CO2 [Hibi 2011]; L-norvaline + 2-oxoglutarate + O2 -> (S)-4-hydroxy-L-norvaline + succinate + CO2 [Hibi 2011]; the enzyme does not react with D-Ile, D-allo-Ile, tert-butoxycarbonyl-L-Ile, 9-fluorenylmethoxycarbonyl-L-Ile,N-carbamoyl-L-Ile, L-Ile methyl ester, and N-acetyl-L-Ile methyl ester [Hibi 2011]; L-leucine + 2-oxoglutarate + O2 -> ? [Smirnov 2012]; L-methionine + 2-oxoglutarate + O2 -> ? [Smirnov 2012]; no activity with L-threonine [Smirnov 2012]; (S)-allyl-L-cysteine + 2-oxoglutarate + O2 -> S-allyl-L-cysteine (S)-sulfoxide + succinate + CO2 [Hibi 2013]; (S)-ethyl-L-cysteine + 2-oxoglutarate + O2 -> S-ethyl-L-cysteine (S)-sulfoxide + succinate + CO2 [Hibi 2013]; (S)-methyl-L-cysteine + 2-oxoglutarate + O2 -> S-methyl-L-cysteine (S)-sulfoxide + succinate + CO2 [Hibi 2013]; L-ethionine + 2-oxoglutarate + O2 -> L-ethionine (S)-sulfoxide + succinate + CO2 [Hibi 2013]; L-methionine + 2-oxoglutarate + O2 -> L-methionine (S)-sulfoxide + succinate + CO2 [Hibi 2013]; L-isoleucine + 2-oxoglutarate + O2 -> (4S)-4-hydroxy-L-isoleucine + succinate + CO2 [Zhang 2018]
Metals and ions in Bacillus thuringiensis: Fe2+ (required for activity) [Kodera 2009]; Fe2+ (required) [Zhang 2014]
Activators (+) in Bacillus thuringiensis: ascorbic acid (ascorbic acid is not necessarily required for the reaction, however, in the presence of ascorbic acid, the reaction rate is greatly stimulated) [Kodera 2009]
Inhibitors (-) in Bacillus thuringiensis: Cu2+ (complete inhibition at 1 mM) [Kodera 2009]; EDTA (complete inhibition at 1 mM) [Kodera 2009]; Zn2+ (complete inhibition at 1 mM) [Kodera 2009]
KM in Bacillus thuringiensis: 0.23 mM for 2-oxoglutarate (at pH 6.0 and 25°C) [Hibi 2011]; 0.27 mM for L-isoleucine (at pH 6.0 and 25°C) [Hibi 2011]; 0.3 mM for L-isoleucine (Km below 0.3 mM, at pH 7.0 and 34°C) [Smirnov 2012]; 2.3 mM for L-leucine (at pH 7.0 and 34°C) [Smirnov 2012]; 3.2 mM for L-methionine (at pH 7.0 and 34°C) [Smirnov 2012]; 0.35 mM for 2-oxoglutarate (at pH 6.0 and 40°C) [Shi 2015]; 0.61 mM for L-isoleucine (at pH 6.0 and 40°C) [Shi 2015]; 0.18 mM for L-isoleucine (at pH 7.0 and 35°C) [Zhang 2014]
kcat in Bacillus thuringiensis: 6 s-1 for L-isoleucine (at pH 7.0 and 34°C) [Smirnov 2012]; 7.5 s-1 for L-leucine (at pH 7.0 and 34°C) [Smirnov 2012]; 33 s-1 for L-methionine (at pH 7.0 and 34°C) [Smirnov 2012]; 0.04 s-1 for 2-oxoglutarate (at pH 6.0 and 40°C) [Shi 2015]; 0.089 s-1 for L-isoleucine (at pH 6.0 and 40°C) [Shi 2015]
kcat/KM in Bacillus thuringiensis: 3.2 mM-1 s-1 for L-leucine (at pH 7.0 and 34°C) [Smirnov 2012]; 10 mM-1 s-1 for L-methionine (at pH 7.0 and 34°C) [Smirnov 2012]; 19 mM-1 s-1 for L-isoleucine (kcat/Km above 19 1/sec*mM, at pH 7.0 and 34°C) [Smirnov 2012]; 0.116 mM-1 s-1 for 2-oxoglutarate (at pH 6.0 and 40°C) [Shi 2015]; 0.146 mM-1 s-1 for L-isoleucine (at pH 6.0 and 40°C) [Shi 2015]
Source tissue in Bacillus thuringiensis: culture condition:corn steep liquor-grown cell [Shi 2015]
Variants in Bacillus thuringiensis: L27I/E80D/G169H/S182D catalytic efficiency, thermal stability and catalytic rate are significantly improved compared with those of wild-type IDO [Zhang 2018]; mutants with improved activity are obtained by a strategy dependent on the restoration of succinate-minus Escherichia coli cell growth by the coupling of L-Ile hydroxylation and the oxidation of 2-oxoglutarate to succinate [Zhang 2018]
Subunits in Bacillus thuringiensis: x * 31000, SDS-PAGE [Kodera 2009]; x * 29000, SDS-PAGE [Shi 2015]; x * 29550, calculated from amino acid sequence [Shi 2015]
Molecular weight in Bacillus thuringiensis: 31000 Da (x * 31000, SDS-PAGE) [Kodera 2009]
pH optimum in Bacillus thuringiensis: 6 [Kodera 2009, Shi 2015]; 6-7 [Hibi 2013]; 7 [Zhang 2014]
pH range in Bacillus thuringiensis: 5.5-7 (about 25% activity at pH 5.5 and 7.0, respectively, about 50% activity at pH 6.5) [Shi 2015]
Temperature optimum in Bacillus thuringiensis: 30 °C [Kodera 2009]; 28 °C [Hibi 2013]; 40 °C [Shi 2015]; 35 °C [Zhang 2014]; 35 [Zhang 2018]
pH stability in Bacillus thuringiensis: 7-9 (the enzyme retains over 90% activity after 1 h of incubation at pH 7.0-9.0) [Hibi 2013]; 5-8 (the enzyme remains stable between pH 5.0 and 8.0 for 24 h) [Shi 2015]
Thermal stability in Bacillus thuringiensis: 20-28 °C (the enzyme retains over 80% of its activity after 1 h incubation at 20-28°C) [Hibi 2013]; 50-70 °C (preincubating the enzyme at 50°C for 1 h results in a loss of approximately half of activity, and nearly no activity is detected after preheating at 70°C for 1 h) [Shi 2015]; 35 °C (the relative activity of the enzyme remains 85.1% after 5 h incubation at 35°C) [Zhang 2014]
Storage in Bacillus thuringiensis: 25°C, purified enzyme, 1 h and 4 h, 18% and more than 70% loss of activity, respectively [Shi 2015]; 4°C, purified enzyme, 2 and 8 days, 30% and more than 85% loss of activity, respectively [Shi 2015]
Cloning in Bacillus thuringiensis: expressed in Escherichia coli Rosetta2(DE3) cells [Hibi 2011]; expressed in Escherichia coli BL21(DE3) cells [Smirnov 2012]; expressed in Escherichia coli [Hibi 2013]; expressed in Escherichia coli BL21(DE3) cells and Corynebacterium glutamicum ssp. lactofermentum strain SN01 [Shi 2015]; expressed in Corynebacterium glutamicum ssp. lactofermentum strain SN01 [Shi 2016]; expression in Escherichia coli [Zhang 2018]
Purification in Bacillus thuringiensis: HiPrep DEAE column chromatography, Mono S column chromatography, Resource PHE column chromatography, and Superdex 75 gel filtration [Kodera 2009]; Ni-NTA column chromatography [Shi 2015]
Application in Bacillus thuringiensis: synthesis development of efficient method for the biotransformation of 4-hydroxyisoleucine by resting cells expressing L27I/E80D/G169H/S182D 151.9 mM of 4-hydroxyisoleucine/l (22.4 g/l) can be synthesized in 12 h while the substrates seldom exhibits additional consumption [Zhang 2018]; synthesis (improved synthesis of 4-HIL by ribosomal binding site engineering for gene expression in Corynebacterium glutamicum. To supply the cosubstrate 2-oxoglutarate at different levels, the OdhI gene is expressed using the ribosomal binding site sequences. The O2 supply is further enhanced in by overexpressing the Vgb gene. 4-HIL (up to 119.27 mM) is produced in the best strain. The synchronic supply of cosubstrates 2-oxoglutarate and O2 is critical for the high-yield production of 4-HIL) [BRENDA reference 764605]
Names used in Bacillus thuringiensis: IDO [Hibi 2011, Kodera 2009, Smirnov 2012, Hibi 2013, Shi 2015, Shi 2016, Zhang 2014, Zhang 2018]; L-isoleucine dioxygenase [Hibi 2011, Kodera 2009, Shi 2015, Shi 2016, Zhang 2014]; isoleucine 4-hydroxylase [Hibi 2013]
KM (mM) in Bacillus thuringiensis: 0.15 L-isoleucine mutant L27I/E80D/G169H/S182D, pH 7.0, 30°C [Zhang 2018]; 0.2 L-isoleucine wild-type, pH 7.0, 30°C [Zhang 2018]
Temperature Stability [°C] in Bacillus thuringiensis: 60 30 min, more than 60% residual activity [Zhang 2018]
kcat (1/s) in Bacillus thuringiensis: 0.073 L-isoleucine wild-type, pH 7.0, 30°C [Zhang 2018]; 0.084 L-isoleucine mutant L27I/E80D/G169H/S182D, pH 7.0, 30°C [Zhang 2018]
pH Optimum in Bacillus thuringiensis: 7 [Zhang 2018]
kcat/KM (1/mM/s) in Bacillus thuringiensis: 0.36 L-isoleucine wild-type, pH 7.0, 30°C [Zhang 2018]; 0.56 L-isoleucine mutant L27I/E80D/G169H/S182D, pH 7.0, 30°C [Zhang 2018]

Protein in Bacillus mycoides: studied in [Huang 2018]
Substrates and products in Bacillus mycoides: L-isoleucine + 2-oxoglutarate + O2 -> (4S)-4-hydroxy-L-isoleucine + succinate + CO2 [Huang 2018]
Variants in Bacillus mycoides: N126H mutant obtained by directed evolution, 2.8fold increase in activity [Huang 2018]; N126H/T130K catalytic efficiency is 2.4fold and 3.0fold higher than wild-type with Ile and 2-oxoglutaric acid as substrates [Huang 2018]; T130K mutant obtained by site-specific mutagenesis, 1.7fold increase in activity [Huang 2018]
Cloning in Bacillus mycoides: expression in Escherichia coli [Huang 2018]
Application in Bacillus mycoides: synthesis recombinant Escherichia coli expressing mutant N126H/T130K or wild-type synthesizes 66.50 mM and 26.09 mM 4-hydroxyisoleucine, respectively, in 24 h [Huang 2018]
KM (mM) in Bacillus mycoides: 0.5 2-oxoglutarate mutant N126H, pH 7, temperature not specified in the publication [Huang 2018]; 0.52 L-isoleucine mutant N126H, pH 7, temperature not specified in the publication [Huang 2018]; 0.85 2-oxoglutarate mutant N126H/T130K, pH 7, temperature not specified in the publication [Huang 2018]; 1.51 L-isoleucine mutant N126H/T130K, pH 7, temperature not specified in the publication [Huang 2018]; 2.01 2-oxoglutarate mutant T130K, pH 7, temperature not specified in the publication [Huang 2018]; 2.38 L-isoleucine wild-type, pH 7, temperature not specified in the publication [Huang 2018]; 2.76 2-oxoglutarate wild-type, pH 7, temperature not specified in the publication [Huang 2018]; 3.34 L-isoleucine mutant T130K, pH 7, temperature not specified in the publication [Huang 2018]
kcat (1/s) in Bacillus mycoides: 0.289 L-isoleucine mutant N126H, pH 7, temperature not specified in the publication [Huang 2018]; 0.309 2-oxoglutarate mutant T130K, pH 7, temperature not specified in the publication [Huang 2018]; 0.318 2-oxoglutarate mutant N126H, pH 7, temperature not specified in the publication [Huang 2018]; 0.481 L-isoleucine wild-type, pH 7, temperature not specified in the publication [Huang 2018]; 0.502 L-isoleucine mutant T130K, pH 7, temperature not specified in the publication [Huang 2018]; 0.527 2-oxoglutarate mutant N126H/T130K, pH 7, temperature not specified in the publication [Huang 2018]; 0.577 2-oxoglutarate wild-type, pH 7, temperature not specified in the publication [Huang 2018]; 0.736 L-isoleucine mutant N126H/T130K, pH 7, temperature not specified in the publication [Huang 2018]
kcat/KM (1/mM/s) in Bacillus mycoides: 0.15 L-isoleucine mutant T130K, pH 7, temperature not specified in the publication [Huang 2018]; 0.154 2-oxoglutarate mutant T130K, pH 7, temperature not specified in the publication [Huang 2018]; 0.203 L-isoleucine wild-type, pH 7, temperature not specified in the publication [Huang 2018]; 0.209 2-oxoglutarate wild-type, pH 7, temperature not specified in the publication [Huang 2018]; 0.449 L-isoleucine mutant N126H/T130K, pH 7, temperature not specified in the publication [Huang 2018]; 0.56 L-isoleucine mutant N126H, pH 7, temperature not specified in the publication [Huang 2018]; 0.62 2-oxoglutarate mutant N126H/T130K, pH 7, temperature not specified in the publication [Huang 2018]; 0.637 2-oxoglutarate mutant N126H, pH 7, temperature not specified in the publication [Huang 2018]

Protein in Bacillus subtilis: studied in [BRENDA reference 764955]
Substrates and products in Bacillus subtilis: L-isoleucine + 2-oxoglutarate + O2 -> (4S)-4-hydroxy-L-isoleucine + succinate + CO2 [BRENDA reference 764955]
Specific activity in Bacillus subtilis: 2.8 µmol/min/mg (mutant T182N, pH 7.0, 30°C) [BRENDA reference 764955]; 3.8 µmol/min/mg (wild-type, pH 7.0, 30°C) [BRENDA reference 764955]; 6.4 µmol/min/mg (mutant I162T, pH 7.0, 30°C) [BRENDA reference 764955]; 12 µmol/min/mg (mutant I162T/T182N, pH 7.0, 30°C) [BRENDA reference 764955]
Variants in Bacillus subtilis: I162T (specific activity is 1.9fold higher than that of wild-type) [BRENDA reference 764955]; I162T/T182N (double mutant with improvements in specific activity, protein expression level, and fermentation titer of 3.2-, 2.8-, and 9.4fold, respectively) [BRENDA reference 764955]; T182N (mutant achieves up to 70% conversion of Ile) [BRENDA reference 764955]
pH optimum in Bacillus subtilis: 7 [BRENDA reference 764955]
Temperature optimum in Bacillus subtilis: 30 °C [BRENDA reference 764955]
Application in Bacillus subtilis: synthesis (double mutant I162T/T182N shows improvements in specific activity, protein expression level, and fermentation titer of 3.2-, 2.8-, and 9.4fold, respectively. L-Isoleucine (228 mM) is completely converted to (2S,3R,4S)-4-HIL with a space-time yield of up to 80.8 g/l and d. With a increase of the substrate loading to 1 M, a high conversion of 91% can also be achieved) [BRENDA reference 764955]

Protein in Bacillus thuringiensis 2e2: studied in [Hibi 2011, Hibi 2013]
Natural substrates and products in Bacillus thuringiensis 2e2: (2S,3R,4S)-4-hydroxy-L-isoleucine + 2-oxoglutarate + O2 -> (2S,3R)-2-amino-3-methyl-4-ketopentanoate + succinate + CO2 [Hibi 2011]; L-isoleucine + 2-oxoglutarate + O2 -> (2S,3R,4S)-4-hydroxy-L-isoleucine + succinate + CO2 (best substrate) [Hibi 2011]; L-isoleucine + 2-oxoglutarate + O2 -> (2S,3R,4S)-4-hydroxy-L-isoleucine + succinate + CO2 [Hibi 2013]
Substrates and products in Bacillus thuringiensis 2e2: (S)-4-hydroxy-L-norvaline + 2-oxoglutarate + O2 -> ? [Hibi 2011]; 4-hydroxy-L-norleucine + 2-oxoglutarate + O2 -> ? [Hibi 2011]; the enzyme does not react with D-Ile, D-allo-Ile, tert-butoxycarbonyl-L-Ile, 9-fluorenylmethoxycarbonyl-L-Ile,N-carbamoyl-L-Ile, L-Ile methyl ester, and N-acetyl-L-Ile methyl ester [Hibi 2011]; (S)-allyl-L-cysteine + 2-oxoglutarate + O2 -> S-allyl-L-cysteine (S)-sulfoxide + succinate + CO2 [Hibi 2013]; (S)-ethyl-L-cysteine + 2-oxoglutarate + O2 -> S-ethyl-L-cysteine (S)-sulfoxide + succinate + CO2 [Hibi 2013]; (S)-methyl-L-cysteine + 2-oxoglutarate + O2 -> S-methyl-L-cysteine (S)-sulfoxide + succinate + CO2 [Hibi 2013]; L-ethionine + 2-oxoglutarate + O2 -> L-ethionine (S)-sulfoxide + succinate + CO2 [Hibi 2013]

Protein in Bacillus thuringiensis 2-e-2: ido (E2GIN1) [Smirnov 2012]
Natural substrates and products in Bacillus thuringiensis 2-e-2: L-isoleucine + 2-oxoglutarate + O2 -> (4S)-4-hydroxy-L-isoleucine + succinate + CO2 [Smirnov 2012]
Substrates and products in Bacillus thuringiensis 2-e-2: L-leucine + 2-oxoglutarate + O2 -> ? [Smirnov 2012]; L-methionine + 2-oxoglutarate + O2 -> ? [Smirnov 2012]; no activity with L-threonine [Smirnov 2012]

Protein in Bacillus thuringiensis 2e2 AKU 0251: studied in [Kodera 2009]
Natural substrates and products in Bacillus thuringiensis 2e2 AKU 0251: L-isoleucine + 2-oxoglutarate + O2 -> (2S,3R,4S)-4-hydroxy-isoleucine + succinate + CO2 [Kodera 2009]

Protein in Bacillus thuringiensis YBT-1520: studied in [Shi 2015, Shi 2016]
Natural substrates and products in Bacillus thuringiensis YBT-1520: L-isoleucine + 2-oxoglutarate + O2 -> (4S)-4-hydroxy-L-isoleucine + succinate + CO2 [Shi 2015, Shi 2016]

Protein in Bacillus thuringiensis TCCC 11826: S5SPJ1 [Zhang 2014]
Natural substrates and products in Bacillus thuringiensis TCCC 11826: L-isoleucine + 2-oxoglutarate + O2 -> (4S)-4-hydroxy-L-isoleucine + succinate + CO2 [Zhang 2014]

Protein in Corynebacterium glutamicum: studied in [BRENDA reference 763829]
Application in Corynebacterium glutamicum: synthesis (dynamic regulation of IDO expression by modified Ile biosensors increases the 4-HIL titer from 24.7 mM to 28.9?74.4 mM and may yield more 4-HIL than the static strain overexpressing IDO by the strong PtacM promoter (69.7 mM). Synergistic modulation of 2-oxoglutarate supply and O2 supply improves the 4-HIL production significantly, and the highest titer achieved is 135.3 mM) [BRENDA reference 763829]

References:
[Hibi 2011] Hibi, M.; Kawashima, T.; Kodera, T.; Smirnov, S.; Sokolov, P.; Sugiyama, M.; Shimizu, S.; Yokozeki, K.; Ogawa, J. Characterization of Bacillus thuringiensis L-isoleucine dioxygenase for production of useful amino acids (2011), Appl. Environ. Microbiol., 77, 6926-6930.
[Kodera 2009] Kodera, T.; Smirnov, S.; Samsonova, N.; Kozlov, Y.; Koyama, R.; Hibi, M.; Ogawa, J.; Yokozeki, K.; Shimizu, S. A novel l-isoleucine hydroxylating enzyme, l-isoleucine dioxygenase from Bacillus thuringiensis, produces (2S,3R,4S)-4-hydroxyisoleucine (2009), Biochem. Biophys. Res. Commun., 390, 506-510.
[Smirnov 2012] Smirnov, S.V.; Sokolov, P.M.; Kodera, T.; Sugiyama, M.; Hibi, M.; Shimizu, S.; Yokozeki, K.; Ogawa, J. A novel family of bacterial dioxygenases that catalyse the hydroxylation of free L-amino acids (2012), FEMS Microbiol. Lett., 331, 97-104.
[Hibi 2013] Hibi, M.; Kawashima, T.; Yajima, H.; Smirnov, S.; Kodera, T.; Sugiyama, M.; Shimizu, S.; Yokozeki, K.; Ogawa, J. Enzymatic synthesis of chiral amino acid sulfoxides by Fe(II)/alpha-ketoglutarate-dependent dioxygenase (2013), Tetrahedron Asymmetry, 24, 990-994.
[Shi 2015] Shi, F.; Niu, T.; Fang, H. 4-Hydroxyisoleucine production of recombinant Corynebacterium glutamicum ssp. lactofermentum under optimal corn steep liquor limitation (2015), Appl. Microbiol. Biotechnol., 99, 3851-3863 .
[Shi 2016] Shi, F.; Fang, H.; Niu, T.; Lu, Z. Overexpression of ppc and lysC to improve the production of 4-hydroxyisoleucine and its precursor L-isoleucine in recombinant Corynebacterium glutamicum ssp. lactofermentum (2016), Enzyme Microb. Technol., 87-88, 79-85 .
[Zhang 2014] Zhang, C.; Liu, Y.; Xue, N.; Wang, X.; Xie, X.; Xu, Q.; Chen, N. Characterization of recombinant L-isoleucine-4-hydroxylase from Bacillus thuringiensis and its application in 4-hydroxyisoleucine biosynthesis (2014), Wei Sheng Wu Xue Bao, 54, 889-896 .
[BRENDA reference 763829] BRENDA reference 763829 
[Zhang 2018] Zhang, C.; Ma, J.; Li, Z.; Liang, Y.; Xu, Q.; Xie, X.; Chen, N. A strategy for L-isoleucine dioxygenase screening and 4-hydroxyisoleucine production by resting cells (2018), Bioengineered, 9, 72-79 .
[Huang 2018] Huang, S.; Shi, F. Directed evolution and site-specific mutagenesis of L-isoleucine dioxygenase derived from Bacillus weihenstephanensis (2018), Biotechnol. Lett., 40, 1227-1235 .
[BRENDA reference 764605] BRENDA reference 764605 
[BRENDA reference 764955] BRENDA reference 764955